Organism: Homo sapiens
Source: CORUM
Cell line: human genes expressed in E. coli BL21
Purification: affinity chromatography technology; molecular sieving
Reference: PMID 15919079

Subunits (2):
- TSNAX (translin associated factor X): Translin-associated protein X
- TSN (translin): Translin

Complex: Translin-Trax complex
The Translin-Trax complex functions as glucose response element binding protein and exists in both liver cytosol and nucleus of rats fed a high-carbohydrate diet. The complex binds to single-stranded and double-stranded DNA.
Synonyms: TSN-TSNAX complex
Functions: DNA binding; nucleus; cytoplasm; response to glucose
